Cytokine-inducible SH2-containing protein (CISH, UniProt Q9NSE2)

Organism: Homo sapiens

Reactions it takes part in:
STAT => Cytokine-inducible SH2-containing protein + STAT
Deoxyribonucleic acid (DNA) => Cytokine-inducible SH2-containing protein

Function:
SOCS family proteins form part of a classical negative feedback system that regulates cytokine signal transduction. CIS is involved in the negative regulation of cytokines that signal through the JAK-STAT5 pathway such as erythropoietin, prolactin and interleukin 3 (IL3) receptor. Inhibits STAT5 trans-activation by suppressing its tyrosine phosphorylation. May be a substrate-recognition component of a SCF-like ECS (Elongin BC-CUL2/5-SOCS-box protein) E3 ubiquitin-protein ligase complex which mediates the ubiquitination and subsequent proteasomal degradation of target proteins (By similarity).